5,6-Dihydro-thymine + H2O = 3-Ureido-2-methyl-propanoic acid ( Pyrimidine Nucleotides and Nucleosides metabolism )

Organism: Homo sapiens
Source: INOH (Pathway Commons 12) MI0031400

Steps:

Step 1: Hydrolysis
Inputs: 3-Ureido-2-methyl-propanoic acid
Outputs: H2O + 5,6-Dihydro-thymine
Reversible.
Compartment: cell
Catalysed by: DPYS
Where:
  3-Ureido-2-methyl-propanoic acid = 3-ureidoisobutyric acid
Follows, from another pathway: NADP+ + 5,6-Dihydro-thymine = NADPH + Thymine ( Pyrimidine Nucleotides and Nucleosides metabolism )

Genes (1): DPYS